N(7)-methylguanine-tRNA biosynthesis in Mycoplasmopsis pulmonis (strain UAB CTIP) (Mycoplasma pulmonis)

Class: tRNA modification

Member: tRNA (guanine-N(7)-)-methyltransferase, gene trmB (MYPU_1660), UniProt Q98R44, EC 2.1.1.33
  guanosine(46) in tRNA + S-adenosyl-L-methionine = N(7)-methylguanosine(46) in tRNA + S-adenosyl-L-homocysteine [RHEA:42708]
  Function: Catalyzes the formation of N(7)-methylguanine at position 46 (m7G46) in tRNA.
  Evidence for the pathway: by sequence model
